# LINGO2
Organism: Homo sapiens
Identifier: Q7L985
Protein name: Leucine-rich repeat and immunoglobulin-like domain-containing nogo receptor-interacting protein 2

Regulation collected from pathway and interaction resources:
1. AR (Androgen receptor) regulates transcription of LINGO2 [HTRIdb; PMID 20610535]

Intercellular roles and location: cell surface, extracellular, intracellular, plasma membrane transmembrane, receptor, transmembrane, transmembrane predicted